L-methionine biosynthesis via de novo pathway in Pseudomonas fluorescens (strain Pf0-1)

Class: Amino-acid biosynthesis

Sub-pathway: O-succinyl-L-homoserine from L-homoserine
Step 1 of 1: Homoserine O-succinyltransferase, gene metXS (Pfl01_5323), UniProt Q3K594, EC 2.3.1.46
  L-homoserine + succinyl-CoA = O-succinyl-L-homoserine + CoA [RHEA:22008]
  Location: Cytoplasm
  Evidence for the pathway: by sequence model
